Proteomics unveil a central role for peroxisomes in butyrate assimilation of the heterotrophic Chlorophyte alga Polytomella sp.
Proteomics unveil a central role for peroxisomes in butyrate assimilation of the heterotrophic Chlorophyte alga Polytomella sp. Julien Lacroux, et al. Front Microbiol. 2022;13:1029828. PMC9637915, F6

Proposed metabolic reconstruction of the assimilation pathway of butyrate based on FC values and targeting predictions. The log2 FC acetate/butyrate value is indicated by the color codes. All di/tricarboxylic acids that may be imported into the mitochondria are indicated in blue. Enzymes with a red halo are involved in antioxidant defense. Enzymes codes and further information can be found in and the .

Possible Homo sapiens genes, matched automatically to the figure's text: CAT, PXN, ACLY, PDC, MSD
